Pathway figure: Ventricular voltage‐gated ion channels: Detection, characteristics, mechanisms, and drug safety evaluation
Paper: Ventricular voltage‐gated ion channels: Detection, characteristics, mechanisms, and drug safety evaluation. Lulan Chen, et al. Clin Transl Med. 2021 Oct;11(10):e530. PMC8516344, F4
Candidate Homo sapiens genes, from OCR of the figure and alias matching: IK, AKAP9, CTD

Caption: Cardiac voltage‐gated potassium channel structure, accessory proteins and signaling. (A) The contribution of the outward current Ito (upper) mediated by Kv4.3 to action potential (AP) Phase I (lower). (B) Kv4.3 is formed by the α subunit and accessory protein K+ channel interacting protein 2 (KChIP2, β subunit). A tripartite complex including the anchoring protein SAP97 and kinase CaMKII is formed at the Kv4.3 carboxyl‐terminal domain (CTD) via a PDZ domain‐binding motif Ser‐Ala‐Leu (SAL). The channel current is modulated by CaMKII and NF‐kB activation, which are themselves mediated by β‐AR stimulation. (C) The contribution of the outward current IKs (upper) is mediated by the delayed rectifier potassium channel (Kv7.1) to AP Phase II and III (lower). (D) Kv7.1 is formed from the α1 subunit, which consists of four homologous domains with avoltage sensing S4 segment and pore‐forming S5 and S6 segments in each domain. Auxiliary subunit KCNE1 interacts with residue V141 of S1 in KCNQ1 to allow the complex only open from a fully activated S4 conformation by altering the VSD S4‐to‐gate coupling, and also interacts with F339 in KCNQ1 to reduce the open probability at negative voltages. PIP2 binds to the S4‐S5 linker during membrane depolarization. CaM binds at the Kv7.1 C‐terminus, where it can compete with and replace PIP2. CaM also interacts with the Kv7.1 voltage sensor domain. Kv7.1 is modulated by the β‐AR/PKA pathway, which phosphorylates Kv7.1 at its amino‐terminal domain (NTD; S27). A‐kinase anchoring protein 9 (AKAP9) interacts with the LZ motif in the Kv7.1 CTD and is anchored by PKA and PP1. (E) The contribution of the outward current IKr (upper) mediated by the inwardly rectifying potassium channel (Kv11.1) to AP Phase II and III (lower). (F) The α subunit of Kv11.1 contains six transmembrane helices, with S4 acting as the voltage sensor and S5‐S6 forming the pore. The KCNE β subunits KCNE1 and KCNE2 interact with Kv11.1. The adaptor protein 14‐3‐3ℇ interacts with Kv11.1 in the NTD and CTD. β1‐AR competes with Kv11.1 for association with 14‐3‐3ℇ proteins. β‐AR/PKA, α1‐AR/PKC, and AT1/PKC are involved in Kv11.1 channel modulation. PKA and PKC phosphorylate the α1 subunit (red arrows). (G) The contribution of the strong inward rectifier potassium current IK1 (upper) mediated by the Kir2.1 channel to AP Phase 0, III, and IV (lower). (H) Kir2.1 channels have two membrane‐spanning domains; a p‐loop that forms the ion selectivity filter and intracellular N‐ and C‐terminal domains. The CTD of Kir2.1 directly associates with AP1, AKAP79, and SAP97. SAP97 also interacts with β1‐AR and to modulates the effect of β1‐AR on Kir2.1. AKAP79 can bind with SAP97 and also anchor kinases (PKA, PKC), and phosphatase (PP2B) close to Kir2.1phosphorylation sites. The NTD of Kir2.1 directly interact with, caveolin‐3 which regulates Kir2.1 trafficking and surface expression. PIP2 binds to both the CTD and the NTD to modulate channel gating
